CAND1 (cullin-associated and neddylation-dissociated 1)
Signalling relations curated in SPIKE. Organism: Homo sapiens.

Upstream: ATR regulates (effect not stated) CAND1 by phosphorylation. QIN [Mu 2007, PMID 17478428]
Upstream: MYC activates (+) CAND1 by transcription regulation. MYC putative target genes [Zeller 2006, PMID 17093053]
Downstream: CAND1 inhibits (-) CUL1 by physical interaction. Arnon coment: The result is an indirect promotion of CUL1 deneddylation by the Cop9 complex (and possibly influence the activity ofcomplexes that CUL1 is a component- like the SCFs). [Min 2005, PMID 16036220]
Downstream: CAND1 inhibits (-) CUL4A by physical interaction [Hannah 2009, PMID 19231300]
Interacts with: CUL4B (Y2H) [PMID 12609982, 17145710]; CUL4A (Y2H) [PMID 17145710]; CUL1 (Y2H) [PMID 17145710, 17290223]; CUL2 (Y2H) [PMID 17145710]; CUL3 (Y2H) [PMID 17145710]; YWHAZ [PMID 15161933]; RBX1 (Y2H) [PMID 17145710]